Organism: Homo sapiens
Source: MitoCarta3.0 (Rath et al. 2021, PMID:33174596)

Members (8):
- ASPNAT (aspartate N-acetyltransferase): (membrane)
- GLS (glutaminase): (inner membrane)
- GLS2 (glutaminase 2): (matrix)
- GLUD1: (matrix)
- GLUD2: (matrix)
- GOT2 (glutamic-oxaloacetic transaminase 2): (inner membrane)
- GPT2 (glutamic--pyruvic transaminase 2): (matrix)
- SLC25A12 (solute carrier family 25 member 12): (inner membrane)

Mitochondrial pathway: Glutamate metabolism
Parent terms: is a Amino acid metabolism
